EC 2.4.1.278: 3-alpha-mycarosylerythronolide B desosaminyl transferase

Other names: desosaminyl transferase EryCIII; EryCIII
Class: Transferases (EC 2.-.-.-) > Glycosyltransferases (EC 2.4.-.-) > Hexosyltransferases (EC 2.4.1.-)
Reaction catalysed:
- 3-O-alpha-L-mycarosylerythronolide B + dTDP-alpha-D-desosamine = erythromycin D + dTDP + H(+)
Rhea reactions: 3-O-alpha-L-mycarosylerythronolide B + dTDP-alpha-D-desosamine = erythromycin D + dTDP + H(+) (RHEA:32091)
Comments:
- The enzyme is involved in erythromycin biosynthesis.
Pathways recorded on its proteins:
- Antibiotic biosynthesis; erythromycin biosynthesis (1)

Swiss-Prot proteins (1 in 1 organisms):
- Saccharopolyspora erythraea (strain ATCC 11635 / DSM 40517 / JCM 4748 / NBRC 13426 / NCIMB 8594 / NRRL 2338): eryCIII (A4F7P3)
